# BRD8
Organism: Homo sapiens
Identifier: Q9H0E9
Protein name: Bromodomain-containing protein 8

Regulation collected from pathway and interaction resources:
- TRRAP (Transformation/transcription domain-associated protein) acts on BRD8 [HINT, HPRD, PhosphoPoint; PMID 33961781, 35271311, 12963728]
- ATM (Serine-protein kinase ATM) acts on BRD8 [SPIKE; PMID 20068231]
- ATR (Serine/threonine-protein kinase ATR) acts on BRD8 [SPIKE; PMID 20068231]
- PRKDC (DNA-dependent protein kinase catalytic subunit) acts on BRD8 [SPIKE; PMID 20068231]
- WEE1 (Wee1-like protein kinase) acts on BRD8 [HPRD, PhosphoPoint; PMID 15070733]
- STAT1 (Signal transducer and activator of transcription 1-alpha/beta) induces transcription of BRD8 [DoRothEA-A, HOCOMOCO, ORegAnno, PAZAR, DoRothEA confidence A; PMID 22951020]
- Binding partners, no direction known: FSD2 [HuRI, IntAct; PMID 25416956, 32296183]; MRGBP [HINT, HPRD, Lit-BM-17; PMID 12963728, 15647280, 16230350, 20051959, 33961781, 17573780]; RXRA [HPRD, Lit-BM-17, SPIKE; PMID 10517671, 16189514]

Intercellular roles and location: intracellular, receptor